Ttll5 (MGI:MGI:2443657)
GO-CAM causal activity model. Organism: Mus musculus.

Annotated activities:
- Ttll5 acts causally upstream of or within retina development in camera-type eye [sequence orthology: PMID 24791901]
- Ttll5 acts causally upstream of or within protein polyglutamylation [mutant phenotype: PMID 23558686]
- Ttll5 acts causally upstream of or within sperm axoneme assembly [mutant phenotype: PMID 23558686]
- Ttll5 acts causally upstream of or within spermatogenesis [mutant phenotype: PMID 23558686]
- Ttll5 acts causally upstream of or within flagellated sperm motility [mutant phenotype: PMID 23558686]
- Ttll5 acts causally upstream of or within fertilization [mutant phenotype: PMID 23558686]
Other statements:
- Ttll5 (located in cilium) [direct assay: PMID 24791901]